# References for The ESCRT-interacting Dense Granule Protein GRA64 (GRA64) Family (TC 9.B.437)

Gardner, J.O., A.M. Leidal, T.A. Nguyen, and J. Debnath. (2023). LC3-dependent EV loading and secretion (LDELS) promotes TFRC (transferrin receptor) secretion via extracellular vesicles. Autophagy 19: 1551-1561.
Mayoral, J., R.B. Guevara, Y. Rivera-Cuevas, V. Tu, T. Tomita, J.D. Romano, L. Gunther-Cummins, S. Sidoli, I. Coppens, V.B. Carruthers, and L.M. Weiss. (2022). Dense Granule Protein GRA64 Interacts with Host Cell ESCRT Proteins during Infection. mBio e0144222. [Epub: Ahead of Print]
Naveed, M., K. Imran, A. Mushtaq, A.S. Mumtaz, H.A. Janjua, and N. Khalid. (2018). functional and tumor suppressor role of hypothetical protein PCNXL2 with regulation of the Notch signaling pathway. RSC Adv 8: 21414-21430.